Chang2011_MetabolicNetworkReconstruction_ChlamydomonasReinhardtii (BioModels MODEL1106200000): Starch and sucrose metabolism
Organism: Chlamydomonas reinhardtii
15 reactions and 16 genes.

1. ATP:D-fructose 6-phosphotransferase, chloroplast, EC 2.7.1.1, 2.7.1.4
   ATP + beta-D-fructose -> ADP + beta-D-Fructose 6-phosphate + H+  (chloroplast)
   Genes: CRv4_Au5.s1.g1623.t1 or CRv4_Au5.s13.g4299.t1 or CRv4_Au5.s2.g9153.t1

2. UDPglucose:D-glucose-6-phosphate 1-alpha-D-glucosyltransferase, nucleus, EC 2.4.1.15
   alpha-D-glucose 6 phosphate + UDP-glucose -> H+ + alpha,alpha'-Trehalose 6-phosphate + UDP  (nucleus)
   Genes: CRv4_Au5.s13.g5046.t1 or CRv4_Au5.s16.g6776.t1

3. UTP---glucose-1-phosphate uridylyltransferase
   D-Glucose 1-phosphate + H+ + UTP -> Diphosphate + UDP-glucose  (cytosol)
   Genes: CRv4_Au5.s4.g11868.t1

4. UDP-glucose:D-fructose-6-phosphate 2-alpha-D-glucosyltransferase, EC 2.4.1.14
   beta-D-Fructose 6-phosphate + UDP-glucose -> H+ + sucrose-6-phosphate + UDP  (cytosol)
   Genes: CRv4_Au5.s12.g3546.t1

5. beta-fructofuranosidase, EC 3.2.1.26
   H2O + sucrose-6-phosphate -> beta-D-fructose + alpha-D-glucose 6 phosphate  (cytosol)
   Genes: CRv4_Au5.s12.g2840.t1

6. ATP:D-fructose 6-phosphotransferase, EC 2.7.1.1, 2.7.1.4
   ATP + beta-D-fructose -> ADP + beta-D-Fructose 6-phosphate + H+  (cytosol)
   Genes: CRv4_Au5.s1.g1623.t1 or CRv4_Au5.s13.g4299.t1 or CRv4_Au5.s2.g9153.t1

7. UDPglucose:D-glucose-6-phosphate 1-alpha-D-glucosyltransferase, EC 2.4.1.15
   alpha-D-glucose 6 phosphate + UDP-glucose -> H+ + alpha,alpha'-Trehalose 6-phosphate + UDP  (cytosol)
   Genes: CRv4_Au5.s13.g5046.t1 or CRv4_Au5.s16.g6776.t1

8. trehalose-phosphatase
   H2O + alpha,alpha'-Trehalose 6-phosphate -> Phosphate + Trehalose  (cytosol)
   Genes: CRv4_Au5.s12.g3028.t1 or CRv4_Au5.s13.g5046.t1

9. alpha,alpha-trehalase (glc-A), EC 3.2.1.20, 3.2.1.28
   H2O + Trehalose -> 2 alpha-D-glucose  (cytosol)
   Genes: CRv4_Au5.s3.g11055.t1

10. alpha,alpha-trehalase (glc-B), EC 3.2.1.28
   H2O + Trehalose -> 2 beta-D-glucose  (cytosol)
   Genes: CRv4_Au5.s3.g11055.t1

11. sucrose-phosphate phosphatase, EC 3.1.3.24
   H2O + sucrose-6-phosphate -> Phosphate + Sucrose  (cytosol)
   Genes: CRv4_Au5.s6.g13068.t1

12. sucrose alpha-glucohydrolase, EC 3.2.1.20, 3.2.1.26, 3.2.1.48
   H2O + Sucrose -> beta-D-fructose + alpha-D-glucose  (cytosol)
   Genes: CRv4_Au5.s12.g2840.t1 or CRv4_Au5.s3.g11038.t1 or CRv4_Au5.s9.g15783.t1

13. UDP-glucose 6-dehydrogenase
   H2O + 2 NAD+ + UDP-glucose -> 3 H+ + 2 NADH + UDP-D-glucuronate  (cytosol)
   Genes: CRv4_Au5.s7.g14575.t1

14. UDP-glucuronate decarboxylase
   H+ + UDP-D-glucuronate -> CO2 + UDP-D-xylose  (cytosol)
   Genes: CRv4_Au5.s3.g10538.t1

15. UDP-glucuronate 4-epimerase, EC 5.1.3.6
   UDP-D-glucuronate <-> UDP-D-galacturonate  (cytosol)
   Genes: CRv4_Au5.s13.g4975.t1